Caption: Biosynthetic pathway of DCA and related meroterpenoids in R. dauricum. DCA synthase is an FAD oxidase that catalyzes the oxidative cyclization of grifolic acid (GFA) to produce DCA. Two DCA analogs, cannabichromeorcinic acid and diterpenodaurichromenic acid, also are produced by DCA synthase. The proposed aromatic PT would catalyze the prenylation of OSA at its C-3 position using three different prenyl donor substrates, farnesyl diphosphate (FPP), geranyl diphosphate (GPP), and geranylgeranyl diphosphate (GGPP), to produce GFA and its prenyl analogs as the substrates for DCA synthase. Thick arrows indicate the main metabolic route leading to DCA as the major constituent. aThe absolute configuration of these DCA analogs was not determined ().
Paper: An Aromatic Farnesyltransferase Functions in Biosynthesis of the Anti-HIV Meroterpenoid Daurichromenic Acid. Haruna Saeki, et al. Plant Physiol. 2018 Oct;178(2):535-551. PMC6181053, Figure 1
Pathway figure: Biosynthetic pathway of DCA and related meroterpenoids in R
